EC 2.3.1.74: chalcone synthase

Reaction catalysed:
- (E)-4-coumaroyl-CoA + 3 malonyl-CoA + 3 H(+) = 2',4,4',6'-tetrahydroxychalcone + 3 CO2 + 4 CoA
Other names: 6'-deoxychalcone synthase; flavonone synthase; naringenin-chalcone synthase
Comments:
- The enzyme catalyzes the first committed step in the biosynthesis of flavonoids.
- It can also act on dihydro-4-coumaroyl-CoA, forming phloretin.
Class: Transferases (EC 2.-.-.-) > Acyltransferases (EC 2.3.-.-) > Transferring groups other than amino-acyl groups (EC 2.3.1.-)
Rhea reactions: (E)-4-coumaroyl-CoA + 3 malonyl-CoA + 3 H(+) = 2',4,4',6'-tetrahydroxychalcone + 3 CO2 + 4 CoA (RHEA:11128)
Cofactors recorded on its proteins: pantetheine 4'-phosphate (2)
Pathways recorded on its proteins:
- Secondary metabolite biosynthesis; flavonoid biosynthesis (137)
- Secondary metabolite biosynthesis (1)

Swiss-Prot proteins (140 in 63 organisms):
- Antirrhinum majus (Garden snapdragon): CHS (P06515)
- Arabidopsis thaliana (Mouse-ear cress): CHS (P13114)
- Arabis alpina (Alpine rock-cress): CHS (Q9SEP4)
- Bacillus subtilis (strain 168): bcsA (P54157)
- Betula pendula (European white birch) (Betula verrucosa): CHS (P51075)
- Bromheadia finlaysoniana (Orchid): CHS3 (O23729), CHS4 (O23730), CHS8 (O23731)
- Callistephus chinensis (China aster) (Callistemma chinense): CHS (P48385)
- Camellia sinensis (Tea plant) (Thea sinensis): CHS1 (P48386), CHS2 (P48387), CHS3 (P48388)
- Cannabis sativa (Hemp) (Marijuana): CHS (Q8RVK9)
- Cardamine amara (Large bitter-cress): CHS (Q9SEP2)
- Casuarina glauca (Swamp oak): CHS1 (Q9ZRR8)
- Catharanthus roseus (Madagascar periwinkle) (Vinca rosea): CHS (Q9ZRS4)
- Chrysosplenium americanum (American golden saxifrage): CHS (O04220)
- Cicer arietinum (Chickpea) (Garbanzo): CHS1 (Q9SML4)
- Citrus sinensis (Sweet orange) (Citrus aurantium var. sinensis): CHS1 (Q9XJ58), CHS2 (Q9XJ57)
- Daucus carota (Wild carrot): CHS1 (Q9ZS41), CHS2 (Q9ZS40), CHS9 (Q9SB26)
- Dianthus caryophyllus (Carnation) (Clove pink): CHS (P48389)
- Dianthus monspessulanus: CHS (Q9LKP7)
- Dictyostelium discoideum (Social amoeba): stlA (Q55E72), StlB (Q54FI3)
- Equisetum arvense (Field horsetail) (Common horsetail): CHS (Q9MBB1)
- Fragaria ananassa (Strawberry) (Fragaria chiloensis x Fragaria virginiana): P51076
- Gerbera hybrida (Daisy): CHS1 (P48390), CHS3 (P48392)
- Glycine max (Soybean) (Glycine hispida): CHS1 (P24826), CHS2 (P17957), CHS3 (P19168), CHS5 (P48406), CHS6 (P30080), CHS7 (P30081)
- Hordeum vulgare (Barley): CHS1 (P26018), CHS2 (Q96562)
- Humulus lupulus (European hop): chs_H1 (Q9FEY5), chs_H1-1539 (A0AMG7), chs_H1-132 (A0AMG8), chs_H1-211 (A0AMG9), VPS (O80400)
- Hydrangea macrophylla (Bigleaf hydrangea) (Viburnum macrophyllum): CHS (O82144)
- Hypericum androsaemum (Tutsan): Q9FUB7
- Ipomoea batatas (Sweet potato) (Convolvulus batatas): CHS-LF1 (Q9MB33), CHS-LF2 (Q9MB41), CHS-LF3 (Q9MB40), CHS-LF4 (Q9MB39), CHS-DII (Q9MB38), CHS-DIII (Q9MB37), CHS-DIV (Q9MB36)
- Ipomoea cordatotriloba (Tievine): CHSA (P48393), CHSB (P48394)
- Ipomoea nil (Japanese morning glory) (Pharbitis nil): CHSA (P48395), CHSB (P48396), CHSD (O22045), CHSE (O22046)
- Ipomoea platensis (Morning glory): CHSA (P48400)
- Ipomoea purpurea (Common morning glory) (Pharbitis purpurea): CHSA (P48397), CHSB (P48398), CHSC (P48399), CHSE (O22047)
- Ipomoea trifida (Morning glory): CHSA (P48401), CHSB (P48402)
- Ipomoea triloba (Trilobed morning glory): CHSA (P48403), CHSB (P48404)
- Malus domestica (Apple) (Pyrus malus): CHS (P30078)
- Matthiola incana (Common stock) (Cheiranthus incanus): CHS (P17818)
- Medicago sativa (Alfalfa): CHS1 (P30073), CHS2 (P30074), CHS4-1 (P51077), CHS4 (P30075), CHS4-2 (P51078), CHS6-4 (P51079), CHSII (P51080), CHS8 (P30076), CHS9 (P30077)
- Onobrychis viciifolia (Common sainfoin): CHS (O22586)
- Oryza sativa subsp. indica (Rice): CHS1 (A2ZEX7)
- Oryza sativa subsp. japonica (Rice): CHS1 (Q2R3A1), CHS2 (Q8H4L3)
- Perilla frutescens (Beefsteak mint) (Perilla ocymoides): CHS (O04111)
- Persea americana (Avocado): CHS (Q9ZU06)
- Petroselinum crispum (Parsley) (Petroselinum hortense): CHS (P16107)
- Petunia hybrida (Petunia): CHSA (P08894), CHSB (P22924), CHSD (P22925), CHSF (P22926), CHSG (P22927), CHSJ (P22928)
- Phaseolus vulgaris (Kidney bean) (French bean): CHS17 (P49440)
- Picea mariana (Black spruce) (Abies mariana): CSF7 (Q9M5M0)
- Pinus strobus (Eastern white pine): CHS (O65872)
- Pinus sylvestris (Scotch pine): CHS (P30079)
- Pisum sativum (Garden pea) (Lathyrus oleraceus): CHS1 (Q01286), CHS2 (Q01287), CHS3 (O23883), CHS4 (O23882), CHS5 (O23884), CHS6 (Q01288), CHS-1A (P51081), CHS-1B (P51082)
- Pueraria montana var. lobata (Kudzu vine) (Pueraria lobata): CHS (P23569)
- Raphanus sativus (Radish) (Raphanus raphanistrum var. sativus): CHS (O22652)
- Rhododendron dauricum (Azalea daurica): CHS (A0A2Z5QL08)
- Rubus idaeus (Raspberry): PKS1 (Q9AU11), PKS3 (Q9AU09), PKS4 (B0LDU5), PKS5 (B0LDU6)
- Ruta graveolens (Common rue): CHS1 (Q9FSB9), CHS2 (Q9FSB8), CHS3 (Q9FSB7)
- Secale cereale (Rye): CHS1 (P53414), CHS2 (P53415)
- Sinapis alba (White mustard) (Brassica hirta): CHS1 (P13416), CHS3 (P13417)
- Solanum lycopersicum (Tomato) (Lycopersicon esculentum): CHS1 (P23418), CHS2 (P23419)
- Solanum tuberosum (Potato): CHS2 (Q43188), CHS1A (Q41436), CHS1B (Q43163)
- Sorghum bicolor (Sorghum) (Sorghum vulgare): CHS1 (Q9XGX2), CHS2 (Q9SBL7), CHS3 (Q9SBL6), CHS4 (Q9SBL5), CHS5 (Q9SBL4), CHS6 (Q9SBL3), CHS7 (Q9XGX1)
- Trifolium subterraneum (Subterranean clover): CHS1 (P51083), CHS2 (P51084), CHS3 (P51085), CHS4 (P51086), CHS5 (P51087), CHS6 (P51088)
- Vigna unguiculata (Cowpea): CHS (P51089)
- Vitis vinifera (Grape): CHS (P51090)
- Zea mays (Maize): WHP1 (P24824), C2 (P24825)
